Pathway figure: A schematic model for the lysis–lysogeny decision process
Paper: Quantitative kinetic analysis of the bacteriophage λ genetic network. Oren Kobiler, et al. Proc Natl Acad Sci U S A. 2005 Mar 22;102(12):4470-4475. PMC549295, F4

Caption: A schematic model for the lysis–lysogeny decision process. (A) Elements of the λ genetic network participating in the lysogenic response. (B) Elements of the λ genetic network active during the lytic pathway. Arrows denote positive actions, and bars denote negative actions. A bar also denotes the threshold or cooperativity effect delaying Q activity. Both schemes focus on functions studied in this work. (Promoters are shown in green, and proteins are shown in orange.) Black connecting lines represent parts of the network operating in both the lytic and the lysogenic response. (C) Simplified kinetic model suggested by our experiments in which CII (blue line) activates CI synthesis (green line) and represses Q activity (red line) during a lysogenic response. When insufficient levels of CII are accumulated, the lytic response is the default of the genetic network.
